The Inositol-phosphate-actuated Nanopore (InsP-NP) Family (TC 1.D.86)

Transporter Classification Database family. Class 1: Channels/Pores; subclass 1.D: Non-Ribosomally Synthesized Channels.

The Inositol-phosphate-actuated Nanopore (InsP-NP) Family In eukaryotic cells, ion channels, which are present as polypeptides or proteins, usually regulate ion transport across membranes by conformational switching of the channel proteins in response to the binding of diverse signaling molecules (e.g., inositol phosphate, InsP). To mimic the gating behaviors of natural Ca2+ channels manipulated by InsPs, a smart poly[(N-isopropylacrylamide-co-4-(3-acryloylthioureido) benzoic acid)0.2] (denoted as PNI-co-ATBA0.2) was integrated onto a porous anodic alumina (PAA) membrane, building an InsP-actuated nanochannel system. Driven by the intensive hydrogen bonding complexation of ATBA monomer with InsP, the copolymer chains displayed a remarkable and reversible conformational transition from a contracted state to a swollen one, accompanied with significant changes in surface morphology, wettability, and viscoelasticity. Benefiting from these features, dynamic gating behaviors of the nanochannels located on the copolymer-modified PAA membrane could be precisely manipulated by InsPs, reflected as a satisfactory linear relationship between real-time variation in transmembrane ionic current and the InsP concentration over a wide range from 1 nmol L-1 to 10 mumol L-1, as well as clear discrimination among InsP2, InsP3, and InsP6. Thus, the results indicate the great potential of biomolecule-responsive polymers in the fabrication of biomimetic ion nanochannels and other nanoscale biodevices (Lu et al. 2017).